Peptidoglycan biosynthesis in Sodalis glossinidius (strain morsitans)

Class: Cell wall biogenesis

Member: D-alanine--D-alanine ligase, gene ddl (SG0899), UniProt Q2NUK1, EC 6.3.2.4
  2 D-alanine + ATP = D-alanyl-D-alanine + ADP + phosphate + H(+) [RHEA:11224]
  Cofactors: Mg(2+), Mn(2+)
  Location: Cytoplasm
  Evidence for the pathway: by sequence model
Member: Phospho-N-acetylmuramoyl-pentapeptide-transferase, gene mraY (SG0446), UniProt Q2NVV4, EC 2.7.8.13
  UDP-N-acetyl-alpha-D-muramoyl-L-alanyl-gamma-D-glutamyl-meso-2,6-diaminopimeloyl-D-alanyl-D-alanine + di-trans,octa-cis-undecaprenyl phosphate = di-trans,octa-cis-undecaprenyl diphospho-N-acetyl-alpha-D-muramoyl-L-alanyl-D-glutamyl-meso-2,6-diaminopimeloyl-D-alanyl-D-alanine + UMP [RHEA:28386]
  Cofactors: Mg(2+)
  Location: Cell inner membrane; Multi-pass membrane protein
  Function: Catalyzes the initial step of the lipid cycle reactions in the biosynthesis of the cell wall peptidoglycan: transfers peptidoglycan precursor phospho-MurNAc-pentapeptide from UDP-MurNAc-pentapeptide onto the lipid carrier undecaprenyl phosphate, yielding undecaprenyl-pyrophosphoryl-MurNAc-pentapeptide, known as lipid I.
  Evidence for the pathway: by sequence model
Member: UDP-N-acetylglucosamine 1-carboxyvinyltransferase, gene murA (SG0211), UniProt Q2NWI9, EC 2.5.1.7
  phosphoenolpyruvate + UDP-N-acetyl-alpha-D-glucosamine = UDP-N-acetyl-3-O-(1-carboxyvinyl)-alpha-D-glucosamine + phosphate [RHEA:18681]
  Location: Cytoplasm
  Evidence for the pathway: by sequence model
Member: UDP-N-acetylmuramate--L-alanine ligase, gene murC (SG0450), UniProt Q2NVV0, EC 6.3.2.8
  UDP-N-acetyl-alpha-D-muramate + L-alanine + ATP = UDP-N-acetyl-alpha-D-muramoyl-L-alanine + ADP + phosphate + H(+) [RHEA:23372]
  Location: Cytoplasm
  Evidence for the pathway: by sequence model
Member: UDP-N-acetylmuramoylalanine--D-glutamate ligase, gene murD (SG0447), UniProt Q2NVV3, EC 6.3.2.9
  UDP-N-acetyl-alpha-D-muramoyl-L-alanine + D-glutamate + ATP = UDP-N-acetyl-alpha-D-muramoyl-L-alanyl-D-glutamate + ADP + phosphate + H(+) [RHEA:16429]
  Location: Cytoplasm
  Evidence for the pathway: by sequence model
Member: UDP-N-acetylmuramoyl-L-alanyl-D-glutamate--2,6-diaminopimelate ligase, gene murE (SG0444), UniProt Q2NVV6, EC 6.3.2.13
  UDP-N-acetyl-alpha-D-muramoyl-L-alanyl-D-glutamate + meso-2,6-diaminopimelate + ATP = UDP-N-acetyl-alpha-D-muramoyl-L-alanyl-gamma-D-glutamyl-meso-2,6-diaminopimelate + ADP + phosphate + H(+) [RHEA:23676]
  Cofactors: Mg(2+)
  Location: Cytoplasm
  Evidence for the pathway: by sequence model
Member: UDP-N-acetylglucosamine--N-acetylmuramyl-(pentapeptide) pyrophosphoryl-undecaprenol N-acetylglucosamine transferase, gene murG (SG0449), UniProt Q2NVV1, EC 2.4.1.227
  di-trans,octa-cis-undecaprenyl diphospho-N-acetyl-alpha-D-muramoyl-L-alanyl-D-glutamyl-meso-2,6-diaminopimeloyl-D-alanyl-D-alanine + UDP-N-acetyl-alpha-D-glucosamine = di-trans,octa-cis-undecaprenyl diphospho-[N-acetyl-alpha-D-glucosaminyl-(1->4)]-N-acetyl-alpha-D-muramoyl-L-alanyl-D-glutamyl-meso-2,6-diaminopimeloyl-D-alanyl-D-alanine + UDP + H(+) [RHEA:31227]
  Location: Cell inner membrane; Peripheral membrane protein; Cytoplasmic side
  Function: Cell wall formation. Catalyzes the transfer of a GlcNAc subunit on undecaprenyl-pyrophosphoryl-MurNAc-pentapeptide (lipid intermediate I) to form undecaprenyl-pyrophosphoryl-MurNAc-(pentapeptide)GlcNAc (lipid intermediate II).
  Evidence for the pathway: by sequence model
Member: Glutamate racemase, gene murI (SG2153), UniProt Q2NQZ7, EC 5.1.1.3
  L-glutamate = D-glutamate [RHEA:12813]
  Function: Provides the (R)-glutamate required for cell wall biosynthesis.
  Evidence for the pathway: by sequence model
